Lipopolysaccharide Biosynthesis / Recycling in Escherichia coli S88
Subsystem of iECS88_1305, a genome-scale metabolic model of Escherichia coli S88. It holds 56 reactions and 43 genes.

- ATP [cytosol] + Core oligosaccharide lipid A [cytosol] + H2O [cytosol] => ADP [cytosol] + Core oligosaccharide lipid A [periplasm] + H+ [cytosol] + Phosphate [cytosol]. Core oligosaccharide lipid A transport via ABC system (periplasm), encoded by msbA [ECS88_0942].
- Core oligosaccharide lipid A + Undecaprenyl diphosphate => Core oligosaccharide lipid A diphosphate + Undecaprenyl phosphate in the periplasm. Lipid A core kinase (periplasm), encoded by yeiU [ECS88_2323].
- ATP [cytosol] + Core oligosaccharide lipid A diphosphate [periplasm] + H2O [cytosol] => ADP [cytosol] + Core oligosaccharide lipid A diphosphate [extracellular space] + H+ [cytosol] + Phosphate [cytosol]. Core oligosaccharide lipid A diphosphate transport via ABC system (periplasm to extracellular), encoded by lptA [ECS88_3583] and lptB [ECS88_3584] and yrbK [ECS88_3582] and yjgP [ECS88_4848] and yjgQ [ECS88_4849].
- Undecaprenyl phosphate [periplasm] => Undecaprenyl phosphate [cytosol]. Undecaprenyl phosphate transport (cytoplasm to periplasm), no gene assigned.
- Undecaprenyl phosphate + Uridine 5''-diphospho-{beta}-4-deoxy-4-formamido-L-arabinose => Undecaprenyl phosphate-4-amino-4-formyl-L-arabinose + UDP in the cytosol. Undecaprenyl phosphate-L-Ara4FN transferase, encoded by yfbF [ECS88_2403].
- H2O + Undecaprenyl phosphate-4-amino-4-formyl-L-arabinose => Formate + Undecaprenyl phosphate-4-amino-4-deoxy-L-arabinose in the cytosol. Undecaprenyl phosphate-L-Ara4FN formylase, encoded by yfbH [ECS88_2405].
- Undecaprenyl phosphate-4-amino-4-deoxy-L-arabinose [cytosol] => Undecaprenyl phosphate-4-amino-4-deoxy-L-arabinose [periplasm]. Transport (cytoplasm to periplasm), encoded by yfbW [ECS88_2408] and yfbJ [ECS88_2409].
- Core oligosaccharide lipid A + Undecaprenyl phosphate-4-amino-4-deoxy-L-arabinose => 4-Amino-4-deoxy-L-arabinose modified core oligosaccharide lipid A + Undecaprenyl phosphate in the periplasm. 4-amino-4-deoxy-L-arabinotransferase (LPS lipid A modification, periplasmic face of membrane)), encoded by arnT [ECS88_2407].
- 4-Amino-4-deoxy-L-arabinose modified core oligosaccharide lipid A [periplasm] + ATP [cytosol] + H2O [cytosol] => 4-Amino-4-deoxy-L-arabinose modified core oligosaccharide lipid A [extracellular space] + ADP [cytosol] + H+ [cytosol] + Phosphate [cytosol]. Arabinose modified core oligosaccharide lipid A transport via ABC system (periplasm to extracellular), encoded by lptA [ECS88_3583] and lptB [ECS88_3584] and yrbK [ECS88_3582] and yjgP [ECS88_4848] and yjgQ [ECS88_4849].
- ATP [cytosol] + Core oligosaccharide lipid A [periplasm] + H2O [cytosol] => ADP [cytosol] + Core oligosaccharide lipid A [extracellular space] + H+ [cytosol] + Phosphate [cytosol]. Core oligosaccharide lipid A transport via ABC system (periplasm to extracellular), encoded by lptA [ECS88_3583] and lptB [ECS88_3584] and yrbK [ECS88_3582] and yjgP [ECS88_4848] and yjgQ [ECS88_4849].
- Core oligosaccharide lipid A + H+ + Hexadecanoate (n-C16:0) => H2O + Hepta-acylated core oligosaccharide lipid A (E. coli) in the extracellular space. Core oligosaccharide lipid A:hexadecanoate transferase (n-C16:0) (extracellular membrane), encoded by crcA [ECS88_0664].
- ATP [cytosol] + (enterobacterial common antigen)x4 core oligosaccharide lipid A [periplasm] + H2O [cytosol] => ADP [cytosol] + (enterobacterial common antigen)x4 core oligosaccharide lipid A [extracellular space] + H+ [cytosol] + Phosphate [cytosol]. Enterobacterial common antigen (x4) core oligosaccharide lipid A transport via ABC system (periplasm to extracellular), encoded by lptA [ECS88_3583] and lptB [ECS88_3584] and yrbK [ECS88_3582] and yjgP [ECS88_4848] and yjgQ [ECS88_4849].
- Undecaprenyl-diphospho N-acetylglucosamine-N-acetylmannosaminuronate-N-acetamido-4,6-dideoxy-D-galactose [cytosol] => Undecaprenyl-diphospho N-acetylglucosamine-N-acetylmannosaminuronate-N-acetamido-4,6-dideoxy-D-galactose [periplasm]. Enterobacterial common antigen transferase (flippase, cytoplasm to periplasm), encoded by wzxE [ECS88_4214].
- 2 Undecaprenyl-diphospho N-acetylglucosamine-N-acetylmannosaminuronate-N-acetamido-4,6-dideoxy-D-galactose => (enterobacterial common antigen)x2 undecaprenyl-diphosphate + H+ + Undecaprenyl diphosphate in the periplasm. Enterobacterial common antigen polymerase (periplasm), encoded by wzyE [ECS88_4217] and wzzE [ECS88_4207].
- (enterobacterial common antigen)x2 undecaprenyl-diphosphate + Undecaprenyl-diphospho N-acetylglucosamine-N-acetylmannosaminuronate-N-acetamido-4,6-dideoxy-D-galactose => (enterobacterial common antigen)x3 undecaprenyl-diphosphate + H+ + Undecaprenyl diphosphate in the periplasm. Enterobacterial common antigen polymerase (periplasm), encoded by wzyE [ECS88_4217] and wzzE [ECS88_4207].
- (enterobacterial common antigen)x3 undecaprenyl-diphosphate + Undecaprenyl-diphospho N-acetylglucosamine-N-acetylmannosaminuronate-N-acetamido-4,6-dideoxy-D-galactose => (enterobacterial common antigen)x4 undecaprenyl-diphosphate + H+ + Undecaprenyl diphosphate in the periplasm. Enterobacterial common antigen polymerase (periplasm), encoded by wzyE [ECS88_4217] and wzzE [ECS88_4207].
- Inner core oligosaccharide lipid A (E coli) + UDPglucose => Glucosyl-inner core oligosaccharide lipid A + H+ + UDP in the cytosol. Glucosyltransferase I (LPS core synthesis), encoded by waaG [ECS88_4045].
- ATP [cytosol] + H2O [cytosol] + KDO(2)-lipid IV(A) [periplasm] => ADP [cytosol] + H+ [cytosol] + KDO(2)-lipid IV(A) [extracellular space] + Phosphate [cytosol]. KDO(2)-lipid IV A transport via ABC system (periplasm to extracellular), encoded by lptA [ECS88_3583] and lptB [ECS88_3584] and yrbK [ECS88_3582] and yjgP [ECS88_4848] and yjgQ [ECS88_4849].
- D-Arabinose 5-phosphate + H2O + Phosphoenolpyruvate => 3-Deoxy-D-manno-octulosonate 8-phosphate + Phosphate in the cytosol. 3-deoxy -D-manno-octulosonic -acid 8-phosphate synthase (EC 2.5.1.55), encoded by kdsA [ECS88_1283].
- H2O + 3-Deoxy-D-manno-octulosonate 8-phosphate => 3-Deoxy-D-manno-2-octulosonate + Phosphate in the cytosol. 3-deoxy-manno-octulosonate-8-phosphatase (EC 3.1.3.45), encoded by kdsC [ECS88_3581].
- CTP + 3-Deoxy-D-manno-2-octulosonate => CMP-3-deoxy-D-manno-octulosonate + Diphosphate in the cytosol. 3-deoxy-manno-octulosonate cytidylyltransferase (EC 2.7.7.38), encoded by kdsB [ECS88_0946].
- CMP-3-deoxy-D-manno-octulosonate + 2,3,2'3'-Tetrakis(beta-hydroxymyristoyl)-D-glucosaminyl-1,6-beta-D-glucosamine 1,4'-bisphosphate => CMP + H+ + KDO-lipid IV(A) in the cytosol. 3-deoxy-D-manno-octulosonic acid transferase (EC 2.4.99.12), encoded by kdtA [ECS88_4047].
- CMP-3-deoxy-D-manno-octulosonate + KDO-lipid IV(A) => CMP + H+ + KDO(2)-lipid IV(A) in the cytosol. 3-deoxy-D-manno-octulosonic acid transferase (EC 2.4.99.13), encoded by kdtA [ECS88_4047].
- Dodecanoyl-ACP (n-C12:0ACP) + KDO(2)-lipid IV(A) => Acyl carrier protein + KDO(2)-lipid IV(A) with laurate in the cytosol. Endotoxin Synthesis (lauroyl transferase) (EC 2.3.1.241), encoded by lpxL [ECS88_1068].
- (R)-3-Hydroxytetradecanoyl-[acyl-carrier protein] + UDP-N-acetyl-D-glucosamine <=> Acyl carrier protein + UDP-3-O-(3-hydroxytetradecanoyl)-N-acetylglucosamine in the cytosol. UDP-N-acetylglucosamine acyltransferase (EC 2.3.1.129), encoded by acpP [ECS88_1108] and lpxA [ECS88_0192].
- H2O + UDP-3-O-(3-hydroxytetradecanoyl)-N-acetylglucosamine => Acetate + UDP-3-O-(3-hydroxytetradecanoyl)-D-glucosamine in the cytosol. UDP-3-O-acetylglucosamine deacetylase (EC 3.5.1.108), encoded by lpxC [ECS88_0100].
- (R)-3-Hydroxytetradecanoyl-[acyl-carrier protein] + UDP-3-O-(3-hydroxytetradecanoyl)-D-glucosamine => Acyl carrier protein + H+ + UDP-2,3-bis(3-hydroxytetradecanoyl)glucosamine in the cytosol. UDP-3-O-(3-hydroxymyristoyl)glucosamine acyltransferase (EC 2.3.1.191), encoded by lpxD [ECS88_0190].
- 2,3-Bis(3-hydroxytetradecanoyl)-beta-D-glucosaminyl 1-phosphate + UDP-2,3-bis(3-hydroxytetradecanoyl)glucosamine => H+ + Lipid A Disaccharide + UDP in the cytosol. Lipid A disaccaride synthase (EC 2.4.1.182), encoded by lpxB [ECS88_0193].
- ATP + Lipid A Disaccharide => ADP + H+ + 2,3,2'3'-Tetrakis(beta-hydroxymyristoyl)-D-glucosaminyl-1,6-beta-D-glucosamine 1,4'-bisphosphate in the cytosol. Tetraacyldisaccharide 4'kinase (EC 2.7.1.130), encoded by lpxK [ECS88_0943].
- H2O + UDP-2,3-bis(3-hydroxytetradecanoyl)glucosamine => 2 H+ + 2,3-Bis(3-hydroxytetradecanoyl)-beta-D-glucosaminyl 1-phosphate + UMP in the cytosol. UDP-sugar hydrolase (EC 3.6.1.54), encoded by lpxH [ECS88_0524].
- KDO(2)-lipid IV(A) with laurate + Myristoyl-ACP (n-C14:0ACP) => Acyl carrier protein + KDO(2)-lipid (A) in the cytosol. Endotoxin Synthesis (myristoyl transferase) (EC 2.3.1.243), encoded by lpxM [ECS88_1912].
- ADP-L-glycero-D-manno-heptose + KDO(2)-lipid (A) => ADP + H+ + Heptosyl-kdo2-lipidA in the cytosol. Heptosyltransferase I (LPS core synthesis) (EC 2.4), encoded by waaC [ECS88_4037].
- ADP-L-glycero-D-manno-heptose + Heptosyl-kdo2-lipidA => ADP + H+ + Heptosyl-heptosyl-kdo2-lipidA in the cytosol. Heptosyltransferase II (LPS core synthesis) (EC 2), encoded by waaF [ECS88_4036].
- ATP + Heptosyl-heptosyl-kdo2-lipidA => ADP + H+ + Phospho-heptosyl-heptosyl-kdo2-lipidA in the cytosol. LPS heptose kinase I (LPS core synthesis), encoded by waaP [ECS88_4044].
- ADP-L-glycero-D-manno-heptose + Phospho-heptosyl-heptosyl-kdo2-lipidA => ADP + H+ + Heptosyl-phospho-heptosyl-heptosyl-kdo2-lipidA in the cytosol. Heptosyltransferase III (LPS core synthesis), encoded by waaQ [ECS88_4046].
- ATP [cytosol] + H2O [cytosol] + KDO(2)-lipid (A) [cytosol] => ADP [cytosol] + H+ [cytosol] + KDO(2)-lipid (A) [periplasm] + Phosphate [cytosol]. Lipid A transport via ABC system (periplasm), encoded by msbA [ECS88_0942].
- ATP [cytosol] + H2O [cytosol] + KDO(2)-lipid (A) [periplasm] => ADP [cytosol] + H+ [cytosol] + KDO(2)-lipid (A) [extracellular space] + Phosphate [cytosol]. Lipid A transport via ABC system (periplasm to extracellular), encoded by lptA [ECS88_3583] and lptB [ECS88_3584] and yrbK [ECS88_3582] and yjgP [ECS88_4848] and yjgQ [ECS88_4849].
- H+ + Hexadecanoate (n-C16:0) + KDO(2)-lipid (A) => H2O + Hepta-acylated KDO(2)-lipid (A) in the extracellular space. Lipid A:hexadecanoate transferase (n-C16:0) (extracellular membrane), encoded by crcA [ECS88_0664].
- KDO(2)-lipid (A) + Phosphatidylethanolamine (dihexadec-9enoyl, n-C16:1) => 1,2-Diacyl-sn-glycerol (dihexadec-9-enoyl, n-C16:1) + Phosphoethanolamine KDO(2)-lipid (A) in the periplasm. Phosphoethanolamine transferase (c-C16:1), encoded by eptB [ECS88_3965].
- ATP [cytosol] + Phosphoethanolamine KDO(2)-lipid (A) [periplasm] + H2O [cytosol] => ADP [cytosol] + Phosphoethanolamine KDO(2)-lipid (A) [extracellular space] + H+ [cytosol] + Phosphate [cytosol]. Phosphoethanolamine lipid A transport via ABC system (periplasm to extracellular), encoded by lptA [ECS88_3583] and lptB [ECS88_3584] and yrbK [ECS88_3582] and yjgP [ECS88_4848] and yjgQ [ECS88_4849].
- KDO(2)-lipid (A) + Phosphatidylethanolamine (dioctadec-11-enoyl, n-C18:1) => 1,2-Diacyl-sn-glycerol (dioctadec-11-enoyl, n-C18:1) + Phosphoethanolamine KDO(2)-lipid (A) in the periplasm. Phosphoethanolamine transferase (c-C16:1), encoded by eptB [ECS88_3965].
- Cis-hexadec-9-enoyl-[acyl-carrier protein] (n-C16:1) + KDO(2)-lipid IV(A) => Acyl carrier protein + KDO(2)-lipid IV(A) with palmitoleoyl in the cytosol. Endotoxin Synthesis (palmitoleoyl ACP), encoded by ddg [ECS88_2573].
- KDO(2)-lipid IV(A) with palmitoleoyl + Myristoyl-ACP (n-C14:0ACP) => Acyl carrier protein + Cold adapted KDO(2)-lipid (A) in the cytosol. Endotoxin Synthesis (myristoyl transferase), encoded by lpxM [ECS88_1912].
- ATP [cytosol] + H2O [cytosol] + Cold adapted KDO(2)-lipid (A) [cytosol] => ADP [cytosol] + H+ [cytosol] + Cold adapted KDO(2)-lipid (A) [periplasm] + Phosphate [cytosol]. Lipid (cold) A transport via ABC system (periplasm), encoded by msbA [ECS88_0942].
- ATP [cytosol] + H2O [cytosol] + Cold adapted KDO(2)-lipid (A) [periplasm] => ADP [cytosol] + H+ [cytosol] + Cold adapted KDO(2)-lipid (A) [extracellular space] + Phosphate [cytosol]. Cold lipid A transport via ABC system (periplasm to extracellular), encoded by lptA [ECS88_3583] and lptB [ECS88_3584] and yrbK [ECS88_3582] and yjgP [ECS88_4848] and yjgQ [ECS88_4849].
- ATP [cytosol] + H2O [cytosol] + (O16 antigen)x4 core oligosaccharide lipid A [periplasm] => ADP [cytosol] + H+ [cytosol] + (O16 antigen)x4 core oligosaccharide lipid A [extracellular space] + Phosphate [cytosol]. O16 antigen (x4) core oligosaccharide lipid A transport via ABC system (periplasm to extracellular), encoded by lptA [ECS88_3583] and lptB [ECS88_3584] and yrbK [ECS88_3582] and yjgP [ECS88_4848] and yjgQ [ECS88_4849].
- Acetyl-CoA + Rhamanosyl-N-acetylglucosamyl-undecaprenyl diphosphate => O-acetyl-rhamanosyl-N-acetylglucosamyl-undecaprenyl diphosphate + CoA in the cytosol. Rhamanosyl-N-acetylglucosamyl-undecaprenyl diphosphate O-acetyltransferase (LPS O16 antigen biosynthesis), encoded by wbbJ.
- Galactofuranosyl-glucosyl-O-acetyl-rhamanosyl-N-acetylglucosamyl-undecaprenyl diphosphate + UDPglucose => H+ + O16 antigen undecaprenyl diphosphate + UDP in the cytosol. Glucosyltransferase II (LPS O16 antigen biosynthesis), no gene assigned.
- NAD+ + UDP-D-glucuronate => CO2 + NADH + UDP-4-keto-pyranose in the cytosol. UDP-glucuronate C-4'' decarboxylase (EC 1.1.1.305), encoded by yfbG [ECS88_2404].
- L-Glutamate + UDP-4-keto-pyranose <=> 2-Oxoglutarate + Uridine 5''-diphospho-{beta}-4-deoxy-4-amino-L-arabinose in the cytosol. UDP-4''-ketopentose:UDP-4-amino-4-deoxy-L-arabinose aminotransferase (EC 2.6.1.87), encoded by yfbE [ECS88_2402].
- 10-Formyltetrahydrofolate + Uridine 5''-diphospho-{beta}-4-deoxy-4-amino-L-arabinose => H+ + 5,6,7,8-Tetrahydrofolate + Uridine 5''-diphospho-{beta}-4-deoxy-4-formamido-L-arabinose in the cytosol. UDP-L-Ara4N formyltransferase (EC 2.1.2.13), encoded by yfbG [ECS88_2404].
- Sedoheptulose 7-phosphate => D-Glycero-D-manno-heptose 7-phosphate in the cytosol. Sedoheptulose 7-phosphate isomerase (EC 5.3.1.28), encoded by lpcA [ECS88_0259].
- ATP + D-Glycero-D-manno-heptose 7-phosphate => ADP + D-Glycero-D-manno-heptose 1,7-bisphosphate + H+ in the cytosol. D-glycero-D-manno-heptose 7-phosphate kinase, encoded by rfaE [ECS88_3449].
- D-Glycero-D-manno-heptose 1,7-bisphosphate + H2O => D-Glycero-D-manno-heptose 1-phosphate + Phosphate in the cytosol. D-glycero-D-manno-heptose 1,7-bisphosphate phosphatase, encoded by gmhB [ECS88_0212].
- ATP + D-Glycero-D-manno-heptose 1-phosphate + H+ => ADP-D-glycero-D-manno-heptose + Diphosphate in the cytosol. D-glycero-D-manno-hepose 1-phosphate adenyltransferase (EC 2.7.7.70), encoded by rfaE [ECS88_3449].
- ADP-D-glycero-D-manno-heptose => ADP-L-glycero-D-manno-heptose in the cytosol. ADP-D-glycero-D-manno-heptose epimerase (EC 5.1.3.20), encoded by waaD [ECS88_4035].

Genes: lptA, lptB, yrbK, yjgP, yjgQ, waaD, yeiU, msbA, wzyE, wzzE, wzxE, lpxL, lpxM, ddg, waaG, rfaE, gmhB, waaC, waaF, waaQ, waaP, arnT, kdsB, kdsC, kdsA, crcA, lpxB, kdtA, wbbJ, eptB, lpxK, lpxD, acpP, lpxA, yfbG, yfbH, yfbE, yfbF, lpxC, yfbW, yfbJ, lpxH, lpcA